# EGFEM1P
Organism: Homo sapiens
Identifier: Q0D2K5
Protein name: Putative EGF-like and EMI domain-containing protein 1

Regulation collected from pathway and interaction resources:
- AR (Androgen receptor) regulates transcription of EGFEM1P [HTRIdb; PMID 20610535]